Organism: Exiguobacterium sp. (strain ATCC BAA-1283 / AT1b)

Sub-pathway: S-methyl-5-thio-alpha-D-ribose 1-phosphate from S-methyl-5'-thioadenosine (hydrolase route)
Step 1 of 2: 5'-methylthioadenosine/S-adenosylhomocysteine nucleosidase, gene mtnN (EAT1b_2730), UniProt C4L559, EC 3.2.2.9
  S-adenosyl-L-homocysteine + H2O = S-(5-deoxy-D-ribos-5-yl)-L-homocysteine + adenine [RHEA:17805]
  S-methyl-5'-thioadenosine + H2O = 5-(methylsulfanyl)-D-ribose + adenine [RHEA:13617]
  5'-deoxyadenosine + H2O => 5-deoxy-D-ribose + adenine [RHEA:29859]
  Evidence for the pathway: by sequence model

Sub-pathway: L-methionine from S-methyl-5-thio-alpha-D-ribose 1-phosphate
Step 2 of 6: Methylthioribulose-1-phosphate dehydratase, gene mtnB (EAT1b_1438), UniProt C4KZ52, EC 4.2.1.109
  5-(methylsulfanyl)-D-ribulose 1-phosphate = 5-methylsulfanyl-2,3-dioxopentyl phosphate + H2O [RHEA:15549]
  Cofactors: Zn(2+)
  Evidence for the pathway: by sequence model
Step 4 of 6: 2-hydroxy-3-keto-5-methylthiopentenyl-1-phosphate phosphatase, gene mtnX (EAT1b_1437), UniProt C4KZ51, EC 3.1.3.87
  2-hydroxy-5-methylsulfanyl-3-oxopent-1-enyl phosphate + H2O = 1,2-dihydroxy-5-(methylsulfanyl)pent-1-en-3-one + phosphate [RHEA:14481]
  Evidence for the pathway: by sequence model

Pathway: L-methionine biosynthesis via salvage pathway (amino-acid biosynthesis) in Exiguobacterium sp. (strain ATCC BAA-1283 / AT1b).
